# Pontocerebellar Hypoplasia Type 1
Organism: Homo sapiens
Source: DisGeNet, disease

Members (5):
EXOSC3, EXOSC8, RARS2, TSEN54, VRK1